MNXR176181: fatty-acid peroxygenase

Reaction: a 3- or 2-hydroxy fatty acid (MNXM14323) + H2O (WATER) = Fatty-Acids (MNXM728578) + H2O2 (MNXM732620)
Not balanced or not checked.
EC numbers: 1.11.2.4 (fatty-acid peroxygenase)

The same reaction in each source database:
- ModelSEED rxn22169 (fatty-acid peroxygenase; CYP152A1; P450 peroxygenase; P450BS; P450SPalpha; RXN-11820.c; fatty acid hydroxylase (ambiguous); fatty acid:hydroperoxide oxidoreductase (RH-hydroxylating)): H2O2 + Fatty-Acids = H2O + 2-Or-3-Hydroxy-Fatty-Acids
